EPGN: pathway-derived functional interactions
Reactome functional interaction network. Organism: Homo sapiens.

- EPGN acts on [catalysis, same complex, shared input] RPS27A, SPRY1, SPRY2, UBA52, UBB, UBC.
- EPGN acts on [catalysis] CSK, HRAS, KRAS, NRAS, PAG1, PXN.
- EPGN acts on and is acted on by [activation, catalysis, same complex, shared input] EGFR.
- EPGN acts on and is acted on by [catalysis] SRC.
- EPGN is acted on by [activation] AAMP, FAM83B, IL1RAP, IL1RL1, IL33, IRAK1, IRAK4, MYD88, TRAF6.
- EPGN is acted on by [catalysis] PTPN3.
- EPGN is acted on by [expression control] MEF2A, NFKB1.
- EPGN is functionally linked, without direction, to [same complex, shared input] AAK1, ACTR2, ACTR3, AMPH, AP2A1, AP2A2, AP2B1, AP2M1, AP2S1, ARHGEF7, ARPC1A, ARPC2, ARPC3, ARPC4, ARPC5, BIN1, CBL, CDC42, CLTA, CLTB, CLTC, CLTCL1, CTTN, DNAJC6, DNM2, EPN1, EPN2, EPS15, EPS15L1, FCHO1, FCHO2, FNBP1, FNBP1L, GAB1, GAK, GAPVD1, GRB2, HGS, HIP1, HIP1R, HSPA8, ITSN1, NECAP1, OCRL, PACSIN2, PIK3C2A, PIK3CA, PIK3R1, PLCG1, PTK2, PTPN11, RAB5A, REPS1, SGIP1, SH3GL2, SH3KBP1, SHC1, SNX9, SOS1, STAM, STAM2, SYNJ1, SYNJ2, TRIP10, WASL.
- EPGN is functionally linked, without direction, to [same complex] REPS2.
- EPGN is functionally linked, without direction, to [same reaction] ELK1, SRF.
- EPGN is inhibited by (-) [inhibition] LRIG1, PTPRK.